Data on one enzyme class from the literature (BRENDA)
Reaction: 2',3,4,4',6'-pentahydroxychalcone 4'-O-beta-D-glucoside + 1/2 O2 = aureusidin 6-O-beta-D-glucoside + H2O
Reaction and mechanism in Antirrhinum majus: 2',3,4,4',6'-pentahydroxychalcone 4'-O-beta-D-glucoside + 1/2 O2 = aureusidin 6-O-beta-D-glucoside + H2O (mechanism) [Nakayama 2001, Sato 2001]; 2',4,4',6'-tetrahydroxychalcone 4'-O-beta-D-glucoside + O2 = aureusidin 6-O-beta-D-glucoside + H2O (mechanism) [Nakayama 2001, Sato 2001]
Natural substrates and products in Antirrhinum majus: 2',3,4,4',6'-pentahydroxychalcone + 1/2 O2 => aureusidin + bracteatin + H2O [Nakayama 2000, Nakayama 2001, Sato 2001]; 2',4,4',6'-tetrahydroxychalcone + O2 => aureusidin + H2O [Nakayama 2000, Nakayama 2001]; pathway, overview [Nakayama 2000]; enzyme plays a key role in the yellow coloration of flowers, enzyme is a homologue of plant polyphenol oxidase [Nakayama 2000, Nakayama 2001, Sato 2001]; chalcone-specific polyphenol oxidase specialized for aurone biosynthesis [Nakayama 2001]; 2',4,4',6'-tetrahydroxychalcone + O2 => aureusidin + H2O (key intermediate in the general flonoid metabolism) [Sato 2001]; 2 2',3,4,4',6'-pentahydroxychalcone + O2 -> bracteatin + 2 H2O [Sullivan 2015]; 2',4',6',4-tetrahydroxychalcone + O2 -> aureusidin + H2O [Sullivan 2015]; substrate specificity allows elucidation of a likely mechanism of aurone formation from 2,4,6,4-tetrahydroxychalcone or PHC involving both tyrosinase and catechol oxidase activities of the Antirrhinum majus PPO, pathway overview. Starting with THC, tyrosinase and catechol oxidase activity, EC 1.14.18.1, result in 3-hydroxylation and formation of the corresponding o-quinone. Whether aureusidine synthase PPO carries out the 3-hydroxylation reaction in vivo, or whether a cytochrome P450 chalcone 3-hydroxylase is also involved is not definitively established. Aureusidine synthase likely forms the same quinone from 2',3,4,4',6'-pentahydroxychalcone without the need for the 3-hydroxylation step. The resulting quinone is predicted to undergo a 2-step non-enzyme mediated rearrangement to form aureusidin [Sullivan 2015]; 2',4,4',6'-tetrahydroxychalcone 4'-O-beta-D-glucoside + O2 -> aureusidin 6-O-beta-D-glucoside + H2O [Hoshino 2019, Rajabi 2022]
Substrates and products in Antirrhinum majus: 2',3,4,4',6'-pentahydroxychalcone + O2 => aureusidin + bracteatin + H2O (best substrate; product: products are formed in a 6:1 ratio) [Nakayama 2000, Sato 2001]; 2',3,4,4',6'-pentahydroxychalcone + O2 => aureusidin + bracteatin + H2O (2210% activity compared to 2',4,4',6'-tetrahydroxychalcone; product: products are formed in a 6:1 ratio) [Nakayama 2000]; 2',3,4,4',6'-pentahydroxychalcone 4'-beta-D-glucopyranoside + O2 => aureusidin 6-beta-D-glucopyranoside + bracteatin 6-beta-D-glucopyranoside + H2O [Nakayama 2000]; 2',4,4',6'-tetrahydroxychalcone 4'-beta-D-glucopyranoside + O2 => aureusidin 6-beta-D-glucopyranoside + H2O [Nakayama 2000, Nakayama 2001, Sato 2001]; enzyme shows no 3',4'-dehydrogenase activity towards aureusidin [Nakayama 2000, Nakayama 2001]; 2',3,4,4',6'-pentahydroxychalcone + O2 => aureusidin + bracteatin + H2O (product: products are formed in a 6:1 ratio) [Nakayama 2001]; 2',3,4,4',6'-pentahydroxychalcone 4'-beta-D-glucopyranoside + O2 => aureusidin 6-beta-D-glucopyranoside + bracteatin 6-beta-D-glucopyranoside + H2O (product: products are formed in a 5:1 ratio) [Nakayama 2001]; butein + O2 => sulfuretin + 3',4',5',6-tetrahydroxyaurone + H2O (product: products are formed in a 23:1 ratio) [Nakayama 2001]; isoliquiritigenin + O2 => sulfuretin + H2O [Nakayama 2001]; no activity with L-tyrosine, L-DOPA, 4-coumaric acid, caffeic acid, naringenin, eriodictyol, 4,4',6'-trihydroxyaurone, and aureusidin [Nakayama 2001]; absolutely specific for chalcones [Nakayama 2001]; no activity with 2'-hydroxychalcone, 4-hydroxychalcone, 2',3,4,4',6'-pentahydroxychalcone 3-glucoside, and 2',6'-dihydroxy-4,4'-dimethoxychalcone [Nakayama 2001]; 2',3,4,4',6'-pentahydroxychalcone + O2 => aureusidin + bracteatin + H2O (2-6fold higher activity than with 2',4,4',6'-tetrahydroxychalcone; product: products are formed in a 6:1 ratio) [Sato 2001]; 2',3,4,4',6'-pentahydroxychalcone 4'-beta-D-glucopyranoside + O2 => aureusidin 6-beta-D-glucopyranoside + bracteatin 6-beta-D-glucopyranoside + H2O (product: products provide the yellow colour of flowers) [Sato 2001]; 2',4,4',6'-tetrahydroxychalcone + O2 => aureusidin + H2O (no formation of 2-(alpha-hydroxybenzyl)coumaranone intermediate) [Sato 2001]
Metals and ions in Antirrhinum majus: Cu2+ (copper-containing enzyme, bound via histidine residues in the active site) [Nakayama 2000]; copper (two copper atoms, CuA and CuB, are located in the active site and each is coordinated by three histidine residues. CuA is coordinated by His87, His108, and His117 residues, while CuB is coordinated by His241, His245 and His275) [Elumalai 2011]; Cu2+ (a copper-containing enzyme) [Sullivan 2015]
Activators (+) in Antirrhinum majus: H2O2 (activates oxidation of 2',4,4',6'-tetrahydroxychalcone) [Nakayama 2000, Sato 2001]; H2O2 (absolutely required) [Sato 2001]; H2O2 (optimal at 5 mM) [Sato 2001]
Inhibitors (-) in Antirrhinum majus: H2O2 (inhibits oxidation of 2',3,4,4',6'-pentahydroxychalcone) [Nakayama 2000, Sato 2001]; Phenylthiourea (competitive inhibition) [Nakayama 2001]; Phenylthiourea (modeling of enzyme-phenylthiourea complex. The inhibitor binds with the hydrophobic pocket of the dinuclear copper center. The phenyl ring of Phe262 and the imidazole ring of His245 form hydrophobic interactions with the aromatic ring of the inhibitor. The sulfur atom of the inhibitor replaces the hydroxo-bridge, which is essential for catalysis) [Elumalai 2011]
Ki in Antirrhinum majus: 0.001 mM for Phenylthiourea (pH 6.6) [Nakayama 2001]
KM in Antirrhinum majus: 0.0025 mM for isoliquiritigenin (pH 6.6) [Nakayama 2001]; 0.0039 mM for 2',4,4',6'-tetrahydroxychalcone 4'-beta-D-glucopyranoside (pH 6.6) [Nakayama 2001]; 0.0043 mM for 2',4,4',6'-tetrahydroxychalcone (pH 6.6) [Nakayama 2001]; 0.0081 mM for 2',3,4,4',6'-pentahydroxychalcone 4'-beta-D-glucopyranoside (pH 6.6) [Nakayama 2001]; 0.0147 mM for butein (pH 6.6) [Nakayama 2001]; 0.0157 mM for 2',3,4,4',6'-pentahydroxychalcone (pH 6.6) [Nakayama 2001]
Specific activity in Antirrhinum majus: 578 µmol/min/mg (purified enzyme) [Nakayama 2000]
Function in Antirrhinum majus: physiological function (expression in Nicotiana tabacum and Lactuca sativa leads to plants that display a functionally active chalcone-flavanone biosynthetic pathway. Leaves of the resulting transgenic plants develop a yellow hue and display higher superoxide dismutase inhibiting and oxygen radical absorbance capacity activities than control leaves) [Shakya 2012]; metabolism (substrate specificity allows elucidation of a likely mechanism of aurone formation from 2,4,6,4-tetrahydroxychalcone or PHC involving both tyrosinase and catechol oxidase activities of the Antirrhinum majus PPO, pathway overview. Starting with THC, tyrosinase and catechol oxidase activity, EC 1.14.18.1, result in 3-hydroxylation and formation of the corresponding o-quinone. Whether aureusidine synthase PPO carries out the 3-hydroxylation reaction in vivo, or whether a cytochrome P450 chalcone 3-hydroxylase is also involved is not definitively established. Aureusidine synthase likely forms the same quinone from 2',3,4,4',6'-pentahydroxychalcone without the need for the 3-hydroxylation step. The resulting quinone is predicted to undergo a 2-step non-enzyme mediated rearrangement to form aureusidine) [Sullivan 2015]; physiological function (PPOs have a role in postharvest browning, secondary reactions of PPO-generated o-quinones with cellular nucleophiles leading to the familiar discoloration of fresh products and plant materials. Aurones (aureusidin and bracteatin) are formed from 2,4,6,4-tetrahydroxychalcone or 2,4,6,3,4-pentahydroxychalcone upon incubation with extracts of yellow snapdragon flowers through activity of aureusidin (or aurone) synthase) [Sullivan 2015]
Localisation in Antirrhinum majus: vacuole [Nakayama 2000, Sullivan 2015]; vacuole (chalcones are 4-O-glucosylated in the cytoplasm and thereafter transported to the vacuole, where the enzyme converts them to aurone 6-O-glucosides) [Ono 2006b]
Source tissue in Antirrhinum majus: flower [Nakayama 2000, Nakayama 2001, Sato 2001, Sullivan 2015]; analysis of spatial and temporal expression [Nakayama 2000]; not in stem and leaf [Nakayama 2000]; petal (enzyme expression) [Nakayama 2000]; petal (inner epidermis of the face and throat of lower petal) [Davies 2006]; petal [Ono 2006a, Rajabi 2022]
Post-translational modification in Antirrhinum majus: glycoprotein [Nakayama 2000]; proteolytic modification (vacuolar targeting sequence is encoded within a 53-residue N-terminal sequence, but not in the C-terminal sequence of the precursor) [Ono 2006a]
Variants in Antirrhinum majus: natural enzyme mutants sulfurea and violacea showing increased aurone production in petals and reduced aurone production, resp. Enzyme and aureusidin 7-O-glucosyltransferase transcript abundance and spatial pattern is similar in wild-type and mutants. Recessive mutant line CFR1011 with greatly reduced aurone production also shows no change in transcript abundance or any point mutantions in the coding sequences of enzyme or aureusidin 7-O-glucosyltransferase [Davies 2006]; fusion of putative enzyme propepetide to green fluorescent protein, localization within the vacuole [Ono 2006a]; fusion protein of enzyme N-terminal 60 amino acids with red fluorescence protein localizes within the vacuole [Ono 2006b]
Subunits in Antirrhinum majus: monomer (1 * 39000, SDS-PAGE) [Nakayama 2000]; x * 39000, mature form, SDs-PAGE [Ono 2006a]
Molecular weight in Antirrhinum majus: enzyme is processed to the mature from a 65 kDa precursor protein by cleavage of the N-terminal part [Nakayama 2000]; 39000 Da (1 * 39000, SDS-PAGE) [Nakayama 2000]; 40000 Da (mature enzyme, gel filtration) [Nakayama 2000]; 39000 Da (x * 39000, mature form, SDs-PAGE) [Ono 2006a]
pH optimum in Antirrhinum majus: 5-7 (broad, formation of aureusidin from 2',3,4,4',6'-pentahydroxychalcone) [Nakayama 2000]; 5.4 (3-hydroxylation and cyclization of 2',4,4',6'-tetrahydroxychalcone) [Nakayama 2000, Sato 2001]; at pH values above pH 7.0, 2',4,4',6'-tetrahydroxychalcone undergoes a very rapid isomerization to the inactive naringenin [Sato 2001]
Temperature optimum in Antirrhinum majus: 30 °C (assay at) [Sato 2001]
Crystal structure in Antirrhinum majus: homology modeling using grenache polyphenol oxidase and sweet potato catechol oxidase as templates. The structure is folded into 15alpha-helices and 5 beta-sheets, and mostly composed by loops. The core of the enzyme is formed by a four-helix-bundle, and the helical bundle accommodates the dinuclear copper center. The cysteine residues Cys11, Cys25, Cys26, and Cys88 are highly conserved, and form disulfide bridges [Elumalai 2011]
Cloning in Antirrhinum majus: gene AmAS1, DNA and amino acid sequence determination and analysis [Nakayama 2000]; expression in Nicotiana tabacum and Lactuca sativa [Shakya 2012]; gene AS1, DNA and amino acid sequence determination and analyis [Sullivan 2015]; expressed in Ipomoea nil (Japanese morning glory) 54Y line [Hoshino 2019]; expressed in Saintpaulia ionantha (African violet) petals [Rajabi 2022]
Purification in Antirrhinum majus: 107fold [Nakayama 2000]; to homogeneity [Nakayama 2000, Sato 2001]; native enzyme to homogeneity from yellow snapdragon flower buds [Sullivan 2015]
Application in Antirrhinum majus: agriculture (coexpression of enzyme and chalcone 4-O-glucosyltransferase is sufficient for accumulation of aureusidin 6-O-glucoside in transgenic flowers. Additional down-regulation of anthocyanin biosynthesis by RNAi results in yellow flowers) [Ono 2006b]; nutrition (nutritional qualities of leafy vegetables can be enhanced through the introduction of aurone biosynthetic pathways) [Shakya 2012]; agriculture (the coexpression of the enzyme and chalcone 4'-O-glucosyltransferase and suppression of chalcone isomerase is an effective strategy for generating yellow varieties in horticultural plants) [Hoshino 2019]
Natural substrates and products in Neurospora crassa: 2',4',6',4-tetrahydroxychalcone + O2 -> aureusidin + H2O [Sullivan 2015]
Metals and ions in Neurospora crassa: Cu2+ (a copper-containing enzyme) [Sullivan 2015]

Enzyme: EC 1.21.3.6: aureusidin synthase.
Class: Oxidoreductases > Catalysing the reaction X-H + Y-H = X-Y > With oxygen as acceptor
Synonyms: AmAS1, AS1, aureusidin synthase, aurone synthase, More, synthase, aureusidin
KEGG pathways: Biosynthesis of secondary metabolites; Flavonoid biosynthesis
MetaCyc pathways: aurone biosynthesis
Protein in Antirrhinum majus: snapdragon; cv. Yellow Butterfly; gene AmAS1 [Nakayama 2000]; snapdragon; cv. Yellow Butterfly [Nakayama 2001, Sato 2001]; wild-type and natural mutants sulfurea and violacea showing increased aurone production in petals and reduced aurone production, resp. [Davies 2006]; studied in [Ono 2006a, Ono 2006b]; AS1 (Q9FRX6) [Shakya 2012, Elumalai 2011, Sullivan 2015]; snapdragon [Hoshino 2019, Rajabi 2022]
Names used in Antirrhinum majus: AmAS1 [Ono 2006b]; AS1 [Sullivan 2015, Hoshino 2019, Rajabi 2022]; aureusidin synthase [Sullivan 2015]; aurone synthase [Sullivan 2015]; cf. EC 1.14.18.1 [Sullivan 2015]
Protein in Neurospora crassa: studied in [Sullivan 2015]
Names used in Neurospora crassa: aureusidin synthase [Sullivan 2015]; cf. EC 1.14.18.1 [Sullivan 2015]

References:
[Nakayama 2000] Nakayama, T.; Yonekura-Sakakibara, K.; Sato, T.; Kikuchi, S.; Fukui, Y.; Fukuchi-Mizutani, M.; Ueda, T.; Nakao, M.; Tanaka, Y.; Kusumi, T.; Nishino, T. Aureusidin synthase: a polyphenol oxidase homolog responsible for flower coloration (2000), Science, 290, 1163-1166.
[Nakayama 2001] Nakayama, T.; Sato, T.; Fukui, Y.; Yonekura-Sakakibara, K.; Hayashi, H.; Tanaka, Y.; Kusumi, T.; Nishino, T. Specificity analysis and mechanism of aurone synthesis catalyzed by aureusidin synthase, a polyphenol oxidase homolog responsible for flower coloration (2001), FEBS Lett., 499, 107-111.
[Sato 2001] Sato, T.; Nakayama, T.; Kikuchi, S.; Fukui, Y.; Yonekura-Sakakibara, K.; Ueda, T.; Nishino, T.; Tanaka, Y.; Kusumi, T. Enzymatic formation of aurones in the extracts of yellow snapdragon flowers (2001), Plant Sci., 160, 229-236.
[Davies 2006] Davies, K.M.; Marshall, G.B.; Bradley, J.M.; Schwinn, K.E.; Bloor, S.J.; Winefield, C.S.; Martin, C.R. Characterisation of aurone biosynthesis in Antirrhinum majus (2006), Physiol. Plant., 128, 593-603.
[Ono 2006a] Ono, E.; Hatayama, M.; Isono, Y.; Sato, T.; Watanabe, R.; Yonekura-Sakakibara, K.; Fukuchi-Mizutani, M.; Tanaka, Y.; Kusumi, T.; Nishino, T.; Nakayama, T. Localization of a flavonoid biosynthetic polyphenol oxidase in vacuoles (2006), Plant J., 45, 133-143.
[Ono 2006b] Ono, E.; Fukuchi-Mizutani, M.; Nakamura, N.; Fukui, Y.; Yonekura-Sakakibara, K.; Yamaguchi, M.; Nakayama, T.; Tanaka, T.; Kusumi, T.; Tanaka, Y. Yellow flowers generated by expression of the aurone biosynthetic pathway (2006), Proc. Natl. Acad. Sci. USA, 103, 11075-11080.
[Shakya 2012] Shakya, R.; Ye, J.; Rommens, C.M. Altered leaf colour is associated with increased superoxide-scavenging activity in aureusidin-producing transgenic plants (2012), Plant Biotechnol. J., 10, 1046-1055.
[Elumalai 2011] Elumalai, P.; Liu, H.L. Homology modeling and dynamics study of aureusidin synthase--an important enzyme in aurone biosynthesis of snapdragon flower (2011), Int. J. Biol. Macromol., 49, 134-142.
[Sullivan 2015] Sullivan, M. Beyond brown polyphenol oxidases as enzymes of plant specialized metabolism (2015), Front. Plant Sci., 5, 1-7 .
[Hoshino 2019] Hoshino, A.; Mizuno, T.; Shimizu, K.; Mori, S.; Fukada-Tanaka, S.; Furukawa, K.; Ishiguro, K.; Tanaka, Y.; Iida, S. Generation of yellow flowers of the Japanese morning glory by engineering its flavonoid biosynthetic pathway toward aurones (2019), Plant Cell Physiol., 60, 1871-1879 .
[Rajabi 2022] Rajabi, A.; Fahmideh, L.; Keykhasaber, M.; Omran, V.G. Genetic engineering of novel yellow color African violet (Saintpaulia ionantha) produced by accumulation of aureusidin 6-O-glucoside (2022), Biol. Proced. Online, 24, 3-3.